Organism: Homo sapiens

Regulation collected from pathway and interaction resources:
1. SRPK1 (SRSF protein kinase 1) acts on [this gene product] [HPRD, PhosphoPoint; PMID 10390541]
2. SP1 (Transcription factor Sp1) induces transcription of [this gene product] [ENCODE-proximal, TRRUST, DoRothEA confidence D; PMID 18721868]

Intercellular roles and location: intracellular

Target: PRM1
Identifier: P04553
Protein name: Sperm protamine P1